Organism: Homo sapiens

Steps, following the curated links (steps without a link are placed after those that make their inputs):

Reaction 1: Dissociation of phosphoribosyl pyrophosphate amidotransferase tetramer
Equation: PPAT tetramer => 2 PPAT dimer
Compartment: cytosol
Activated by: PRPP
PRPP stimulates the dissociation of phosphoribosyl pyrophosphate amidotransferase tetramers to form dimers (Holmes et al. 1973a,b).
Where:
  PPAT tetramer = complex of 2 PPAT dimer
  PPAT dimer = complex of sulfur, 2 PPAT, Fe2+
  sulfur = polysulfur
  PRPP = 5-O-phosphonato-alpha-D-ribofuranosyl diphosphate(5-)
Evidence (PubMed): 4348202, 4726295
Leads to: step 2

Reaction 2: PRPP + H2O + L-Glutamine => 5-Phosphoribosylamine + L-Glutamate + PPi
Equation: L-Gln + PRPP + H2O => L-Glu + PRA + PPi
Compartment: cytosol
Catalysed by: PPAT dimer, amidophosphoribosyltransferase activity (EC 2.4.2.14)
Cytosolic PPAT (phosphoribosyl pyrophosphate amidotransferase) catalyzes the reaction of 5-phospho-alpha-D-ribose 1-diphosphate (PRPP), water, and L-glutamine to form 5-phosphoribosylamine, L-glutamate, and pyrophosphate. This event is the committed step in de novo purine synthesis. The reaction itself is reversible, but it is pulled strongly in the direction of 5'-phosphoribosylamine synthesis by the irreversible hydrolysis of the pyrophosphate that is also formed in the reaction. Fluoresence microscopy studies of cultured human cells have shown that PPAT is cytosolic and suggest that it may co-localize with other enzymes of de novo IMP biosynthesis under some metabolic conditions (An et al. 2008). The PPAT enzyme is inferred to be an iron-sulfur protein, like its well-characterized B. subtilis homologue, because incubation of purified enzyme with molecular oxygen or chelating agents inactivates it, and activity can be restored by incubation with ferrous iron and inorganic sulfide. The stoichiometry of the iron-sulfur moiety and its role in enzyme activity remain unknown (Itakura and Holmes 1979). The fully active form of the enzyme is a dimer, which can associate further to form a tetramer with sharply reduced activity (Holmes et al. 1973b; Iwahana et al. 1993). Interaction of the enzyme with inosine 5'-monophosphate (IMP), guanosine 5'-monophosphate (GMP), and adenosine 5'-monophosphate (AMP), end products of de novo purine biosynthesis, favors tetramer formation, while interaction with 5-phospho-alpha-D-ribose 1-diphosphate (PRPP), a required substrate, favors formation of the active dimer. Kinetic studies suggest that the enzyme's binding site for GMP and IMP is separate from its AMP binding site (Holmes et al. 1973a).
Where:
  L-Gln = L-glutamine zwitterion
  L-Glu = L-glutamate(1-)
  PRA = 5-phospho-beta-D-ribosylaminium(1-)
Evidence (PubMed): 4348202, 18388293, 4726295, 762062, 8380692
Follows, from another pathway: PRPS1 dimer pyrophosphorylates R5P using dATP; PRPS dimers pyrophosphorylate R5P using ATP
Leads to: step 3
Leads on, in another pathway, to: PPA1 hydrolyzes pyrophosphate to orthophosphate

Reaction 3: 5-Phosphoribosylamine + Glycine + ATP => GAR + ADP + Pi
Equation: L-glycine + PRA + ATP => GAR + ADP + Pi + H+
Compartment: cytosol
Catalysed by: GART, phosphoribosylamine-glycine ligase activity (EC 6.3.4.13)
The synthesis of cytosolic 5-phosphoribosylglycinamide from 5-phosphoribosylamine and glycine, accompanied by the conversion of ATP to ADP and orthophosphate, is catalyzed by the phosphoribosylglycinamide synthetase domain of the trifunctional protein, "phosphoribosylglycinamide formyltransferase, phosphoribosylglycinamide synthetase, phosphoribosylaminoimidazole synthetase" (GART) (Aimi et al. 1990). The active form of the protein is cytosolic (Gooljarsingh et al. 2001; An et al. 2008).
Where:
  L-glycine = glycine zwitterion
  GAR = N(1)-(5-phospho-beta-D-ribosyl)glycinamide(1-)
Evidence (PubMed): 18388293, 2147474, 11381136
Leads to: step 4

Reaction 4: GAR + 10-Formyl-THF => FGAR + THF
Equation: GAR + 10-formyl-THF => N-Formyl-GAR + THF + H+
Compartment: cytosol
Catalysed by: GART, phosphoribosylglycinamide formyltransferase activity (EC 2.1.2.2)
The irreversible transfer of a formyl group to cytosolic 5-phosphoribosylglycinamide (GAR) to form 5'-phosphoribosylformylglycinamide (FGAR) is catalyzed by the phosphoribosylglycinamide formyltransferase domain of the trifunctional protein, "phosphoribosylglycinamide formyltransferase, phosphoribosylglycinamide synthetase, phosphoribosylaminoimidazole synthetase" (GART) (Aimi et al. 1990; Zhang et al. 2002). Fluoresence microscopy studies of cultured human cells have shown that GART is cytosolic and suggest that it may co-localize with other enzymes of de novo IMP biosynthesis under some metabolic conditions (Gooljarsingh et al. 2001; An et al. 2008).
Where:
  10-formyl-THF = (6R)-10-formyltetrahydrofolate(2-)
  N-Formyl-GAR = N(2)-formyl-N(1)-(5-phospho-beta-D-ribosyl)glycinamide(2-)
  THF = (6S)-5,6,7,8-tetrahydrofolate(2-)
Evidence (PubMed): 18388293, 2147474, 12450384, 11381136
Leads to: step 5

Reaction 5: FGAR + L-Glutamine + ATP + H2O => FGAM + L-Glutamate + ADP + Pi
Equation: L-Gln + N-Formyl-GAR + H2O + ATP => L-Glu + ADP + FGAM + Pi + H+
Compartment: cytosol
Catalysed by: PFAS, phosphoribosylformylglycinamidine synthase activity (EC 6.3.5.3)
The irreversible transfer of an amino group from L-glutamine to 5'-phosphoribosylformylglycinamide (FGAR), forming 5'-phosphoribosylformylglycinamidine (FGAM) and glutamate, accompanied by the conversion of ATP to ADP and orthophosphate, is catalyzed by phosphoribosylformylglycinamidine synthetase. The human enzyme has been purified and characterized biochemically (Barnes et al. 1994). Fluoresence microscopy studies of cultured human cells have shown that the enzyme is cytosolic and suggest that it may co-localize with other enzymes of de novo IMP biosynthesis under some metabolic conditions (An et al. 2008).
Where:
  FGAM = 2-formamido-N(1)-(5-O-phosphonato-beta-D-ribosyl)acetamidine
Evidence (PubMed): 18388293, 8110788
Leads to: step 6

Reaction 6: FGAM + ATP => AIR + ADP + Pi
Equation: FGAM + ATP => ADP + AIR + Pi + H+
Compartment: cytosol
Catalysed by: GART, phosphoribosylformylglycinamidine cyclo-ligase activity (EC 6.3.3.1)
The irreversible synthesis of cytosolic 5'-phosphoribosyl-5-aminoimidazole (AIR) from 5'-phosphoribosylformylglycinamidine (FGAM), accompanied by the conversion of ATP to ADP and orthophosphate, is catalyzed by the phosphoribosylaminoimidazole synthetase domain of the trifunctional protein, "phosphoribosylglycinamide formyltransferase, phosphoribosylglycinamide synthetase, phosphoribosylaminoimidazole synthetase" (GART) (Aimi et al. 1990). The active form of the protein is cytosolic and may co-localize with other enzymes of de novo IMP biosynthesis under some metabolic conditions (Gooljarsingh et al. 2001; An et al. 2008).
Where:
  AIR = 5-amino-1-(5-phosphonato-beta-D-ribosyl)imidazol-3-ium
Evidence (PubMed): 18388293, 2147474, 11381136
Leads to: step 7

Reaction 7: AIR + CO2 => CAIR
Equation: AIR + CO2 => CAIR + H+
Compartment: cytosol
Catalysed by: PAICS octamer, phosphoribosylaminoimidazole carboxylase activity (EC 4.1.1.21)
The reversible carboxylation of 5'-phosphoribosyl-5-aminoimidazole (AIR) to form 5'-phosphoribosyl-5-aminoimidazole-4-carboxylate (CAIR) is catalyzed by the phosphoribosylaminoimidazole carboxylase domain of the bifunctional protein "phosphoribosylaminoimidazole carboxylase, phosphoribosylaminoimidazole succinocarboxamide synthetase" (PAICS) (Schild et al. 1990). The enzyme is an octamer (Li et al. 2007); it may associate in the cytosol with other enzymes of de novo IMP biosynthesis under some metabolic conditions (An et al. 2008).
Where:
  CAIR = 5-amino-1-(5-phosphonato-D-ribosyl)imidazolium-4-carboxylate(2-)
  PAICS octamer = complex of 8 PAICS
Evidence (PubMed): 18388293, 2183217, 17224163
Leads to: step 8

Reaction 8: CAIR + Aspartate + ATP => SAICAR + ADP + Pi
Equation: L-Asp + CAIR + ATP => ADP + Pi + 2 H+ + SAICAR
Compartment: cytosol
Catalysed by: PAICS octamer, phosphoribosylaminoimidazolesuccinocarboxamide synthase activity (EC 6.3.2.6)
The conversion of 5'-phosphoribosyl-5-aminoimidazole-4-carboxylate (CAIR) and aspartate to 5'-phosphoribosyl-5-aminoimidazole-4-N-succinocarboxamide (SAICAR), accompanied by the conversion of ATP to ADP and orthophosphate, is catalyzed by the phosphoribosylaminoimidazole succinocarboxamide synthetase domain of the bifunctional protein "phosphoribosylaminoimidazole carboxylase, phosphoribosylaminoimidazole succinocarboxamide synthetase" (PAICS) (Schild et al. 1990). The enzyme is an octamer (Li et al. 2007); it may associate in the cytosol with other enzymes of de novo IMP biosynthesis under some metabolic conditions (An et al. 2008).
Where:
  L-Asp = L-aspartate(1-)
Evidence (PubMed): 18388293, 2183217, 17224163
Leads to: step 9

Reaction 9: SAICAR => AICAR + Fumarate
Equation: SAICAR => AICAR + FUMA
Compartment: cytosol
Catalysed by: ADSL tetramer, (S)-2-(5-amino-1-(5-phospho-D-ribosyl)imidazole-4-carboxamido) succinate lyase (fumarate-forming) activity (EC 4.3.2.2)
The reversible conversion of 5'-phosphoribosyl-5-aminoimidazole-4-N-succinocarboxamide (SAICAR) to 5'-phosphoribosyl-5-aminoimidazole-4-carboxamide (AICAR) and fumarate is catalyzed by adenylosuccinate lyase. The active form of this enzyme is a cytosolic tetramer (Stone et al. 1993), and fluoresence microscopy of cultured human cells suggests that it may associate with other enzymes of de novo IMP biosynthesis under some metabolic conditions (An et al. 2008). The enzyme also catalyzes the conversion of adenylosuccinate to adenosine 5'-monophosphate and fumarate. Humans lacking the enzyme accumulate dephosphorylated forms of both substrates, indicating that the enzyme mediates both reactions in vivo as well (Race et al. 2000).
Where:
  AICAR = 5-amino-1-(5-phospho-D-ribosyl)imidazole-4-carboxamide(2-)
  FUMA = fumarate(2-)
  ADSL tetramer = complex of 4 ADSL
Evidence (PubMed): 18388293, 10958654, 8366112
Leads to: step 10

Reaction 10: AICAR + 10-Formyl-THF => FAICAR + THF
Equation: AICAR + 10-formyl-THF => FAICAR + THF
Compartment: cytosol
Catalysed by: ATIC dimer, phosphoribosylaminoimidazolecarboxamide formyltransferase activity (EC 2.1.2.3)
The irreversible transfer of a formyl group to 5'-phosphoribosyl-5-aminoimidazole-4-carboxamide (AICAR), to yield 5'-phosphoribosyl-5-formaminoimidazole-4-carboxamide (FAICAR), is catalyzed by the phosphoribosylaminoimidazolecarboxamide formyltransferase activity of the bifunctional 5-aminoimidazole-4-carboxamide ribonucleotide formyltransferase/IMP cyclohydrolase enzyme. This cytosolic protein occurs primarily as a dimer (Rayl et al. 1996; Vergis et al. 2001) and may further associate with other enzymes of de novo IMP biosynthesis under some metabolic conditions (An et al. 2008).
Where:
  FAICAR = 5-formamido-1-(5-phospho-D-ribosyl)imidazole-4-carboxamide(2-)
  ATIC dimer = complex of 2 ATIC
Evidence (PubMed): 11096114, 18388293, 8567683
Leads to: step 11

Reaction 11: FAICAR => IMP + H2O
Equation: FAICAR => H2O + IMP
Compartment: cytosol
Catalysed by: ATIC dimer, IMP cyclohydrolase activity (EC 3.5.4.10)
The reversible synthesis of inosine 5'-monophosphate from 5'-phosphoribosyl-5-formaminoimidazole-4-carboxamide (FAICAR) is catalyzed by the IMP cyclohydrolase activity of the bifunctional 5-aminoimidazole-4-carboxamide ribonucleotide formyltransferase/IMP cyclohydrolase enzyme. This cytosolic protein occurs primarily as a dimer (Rayl et al. 1996; Vergis et al. 2001) and may further associate with other enzymes of de novo IMP biosynthesis under some metabolic conditions (An et al. 2008).
Evidence (PubMed): 11096114, 18388293, 8567683
Leads to: step 12, step 16, step 14
Leads on, in another pathway, to: IMP + H2O => inosine + phosphate

Reaction 12: IMP + L-Aspartate + GTP => Adenylosuccinate + GDP + Pi [ADSS]
Equation: GTP + L-Asp + IMP => GDP + Pi + ADS + 2 H+
Compartment: cytosol
Catalysed by: ADSS, ADSSL1 dimers, adenylosuccinate synthase activity (EC 6.3.4.4)
Inhibited by: ADS | GMP | F1,6PP | GDP
Two isoforms of adenylosuccinate synthetase, ADSS and ADSSL1, catalyze the reaction of IMP, aspartate, and GTP to form adenylosuccinate, GDP, and orthophosphate (Powell et al. 1992; Sun et al. 2005). ADSS is a homotetramer (unpublished crystallographic data - PDB 2V40) and ADSSL1 is inferred to be a tetramer likewise.
Where:
  ADS = N(6)-(1,2-dicarboxylatoethyl)-AMP(4-)
  ADSS, ADSSL1 dimers = any of adenylosuccinate synthetase like 1 holoenzyme dimer, adenylosuccinate synthetase holoenzyme dimer
  adenylosuccinate synthetase like 1 holoenzyme dimer = complex of 2 adenylosuccinate synthetase like 1 holoenzyme
  adenylosuccinate synthetase like 1 holoenzyme = complex of ADSSL1 (ADSS1), Mg2+
  adenylosuccinate synthetase holoenzyme dimer = complex of 2 adenylosuccinate synthetase holoenzyme
  adenylosuccinate synthetase holoenzyme = complex of ADSS (ADSS2), Mg2+
  GMP = guanosine 5'-monophosphate(2-)
  F1,6PP = beta-D-fructofuranose 1,6-bisphosphate(4-)
Evidence (PubMed): 1592113, 15786719
Leads to: step 13

Reaction 13: Adenylosuccinate => AMP + Fumarate
Equation: ADS => AMP + FUMA
Compartment: cytosol
Catalysed by: ADSL tetramer, (S)-2-(5-amino-1-(5-phospho-D-ribosyl)imidazole-4-carboxamido) succinate lyase (fumarate-forming) activity (EC 4.3.2.2)
The irreversible conversion of adenylosuccinate to adenosine 5'-monophosphate and fumarate is catalyzed by adenylosuccinate lyase. The active form of this enzyme is a cytosolic tetramer (Stone et al. 1993). The enzyme also catalyzes the conversion of 5'-phosphoribosyl-5-aminoimidazole-4-N-succinocarboxamide (SAICAR) to 5'-phosphoribosyl-5-aminoimidazole-4-carboxamide (AICAR) and fumarate. Humans lacking the enzyme accumulate dephosphorylated forms of both substrates, indicating that the enzyme mediates both reactions in vivo as well (Race et al. 2000).
Evidence (PubMed): 10958654, 8366112
Leads to: step 16
Leads on, in another pathway, to: AMP + ATP => 2 ADP; AMP + H2O => IMP + NH4+ (AMPD)

Reaction 14: IMP + NAD(+) + H2O => XMP + NADH + H(+)
Equation: H2O + IMP + NAD => NADH + H+ + XMP
Compartment: cytosol
Catalysed by: IMPDH tetramers, IMP dehydrogenase activity (EC 1.1.1.205)
Inhibited by: XMP | IMPDH tetramers:IMPDH inhibitors
Two human isoenzymes, IMP dehydrogenase 1 and 2 (IMPDH1,2) catalyze the irreversible dehydrogenation of inosine 5'-monophosphate (IMP) to form xanthosine 5'-monophosphate (XMP). The active forms of both isoenzymes are homotetramers. They are nearly identical in their catalytic efficiencies and their susceptibility to inhibition by XMP (Carr et al. 1993; Colby et al. 1999; Hager et al. 1995); unpubliched data PDB 1JCN IMPDH1). A variety of experiments suggest that IMPDH1 and 2 have distinct functions in vivo. While IMPDH1 is expressed at constant levels, IMPDH2 is expressed at elevated levels in tumor cells and in mitotic normal cells. In humans, heterozygosity for mutant forms of IMPDH1 is associated with a form of retinitis pigmentosa (Bowne et al. 2002). In laboratory mice, mutations that disrupt the homologue of IMPDH1 have no obvious effect at the level of the whole organism, while ones that disrupt IMPDH2 are lethal (Gu et al. 2003).
This reaction is the rate limiting step in the synthesis of guanosine 5'-monophosphate (GMP) from IMP, and GMP competitively inhibits the well-characterized bacterial IMP dehydrogenase enzyme. Evidence for an inhibitory effect of GMP on the human isoenzymes has not been reported. Rather, they appear to be inhibited by XMP; in addition, transcription of one or both IMP dehydrogenase mRNAs may be inhibited by high cellular GMP concentrations (Glesne et al. 1991).
Where:
  XMP = 5'-xanthylate(2-)
  IMPDH tetramers = any of IMPDH1 tetramer, IMPDH2 tetramer
  IMPDH1 tetramer = complex of 4 IMPDH1
  IMPDH2 tetramer = complex of 4 IMPDH2
  IMPDH tetramers:IMPDH inhibitors = complex of IMPDH tetramers, IMPDH inhibitors
  IMPDH inhibitors = any of ERL-080, thioguanine, RBV
  ERL-080 = mycophenolic acid [Guide to Pharmacology:6832]
  thioguanine = thioguanine [Guide to Pharmacology:6845]
  RBV = ribavirin [Guide to Pharmacology:6842]
Evidence (PubMed): 7903306
Leads to: step 15

Reaction 15: XMP + L-Glutamine + ATP + H2O => GMP + L-Glutamate + AMP + pyrophosphate
Equation: L-Gln + H2O + ATP + XMP => AMP + L-Glu + GMP + 2 H+ + PPi
Compartment: cytosol
Catalysed by: GMPS, GMP synthase (glutamine-hydrolyzing) activity (EC 6.3.5.2)
Cytosolic GMP synthase (GMPS) catalyzes the reaction of xanthosine 5'-monophosphate (XMP), ATP, glutamine and water to form guanosine 5'-monophosphate (GMP), AMP, glutamate and pyrophosphate. GMPS is a monomer (Hirst et al. 1994; Nakamura and Lou 1995).
Evidence (PubMed): 8089153, 7706277
Leads to: step 16
Leads on, in another pathway, to: PPA1 hydrolyzes pyrophosphate to orthophosphate; IMP + H2O => inosine + phosphate; GMP + ATP => GDP + ADP

Reaction 16: Formation of phosphoribosyl pyrophosphate amidotransferase tetramer
Equation: 2 PPAT dimer => PPAT tetramer
Compartment: cytosol
Activated by: AMP | GMP | IMP
Cytosolic AMP, GMP, and IMP stimulate the association of phosphoribosyl pyrophosphate amidotransferase (PPAT) dimers to form tetramers (Holmes et al. 1973a,b).
Evidence (PubMed): 4348202, 4726295

Reaction 17: IMPDH tetramers bind IMPDH inhibitors
Equation: IMPDH tetramers + IMPDH inhibitors => IMPDH tetramers:IMPDH inhibitors
Compartment: cytosol
Inhibition of host inosine monophosphate dehydrogenases 1 and 2 (IMPDH1, IMPDH2) and subsequent depletion of cellular GTP pools is proposed to be a mechanism of action of IMPDH inhibitors (ribavirin, thioguanine, mycophenolic acid). IMPDH tetramers catalyzes the rate-limiting step where inosine 5′-monophosphate is converted to xanthine monophosphate during guanosine monophosphate (GMP) synthesis. GMP is later converted to guanosine triphosphate (GTP). IMPDH inhibitors mimic inosine 5′-monophosphate and act as competitive inhibitors of IMPDH (Nelson et al. 1990, Vethe et al. 2008, Elgemeie 2003, Te et al. 2007). Inhibited de novo synthesis of guanine nucleotides and decreased intracellular GTP pools leads to a decline in viral protein synthesis and limit replication of viral genomes (Mori et al. 2011).
Evidence (PubMed): 1967654, 18609073, 21320556, 14529546, 21960835

Participating genes (11): ADSL, ADSS1, ADSS2, ATIC, GART, GMPS, IMPDH1, IMPDH2, PAICS, PFAS, PPAT

Name of the pathway: Purine ribonucleoside monophosphate biosynthesis
Reactome R-HSA-73817; GO: purine ribonucleoside monophosphate biosynthetic process (GO:0009168)

Parent pathway: Nucleotide biosynthesis

The purine ribonucleotide inosine 5'-monophosphate (IMP) is assembled on 5-phospho-alpha-D-ribose 1-diphosphate (PRPP), with atoms derived from aspartate, glutamine, glycine, N10-formyl-tetrahydrofolate, and carbon dioxide. Although several of the individual reactions in this sequence are reversible, as indicated by the double-headed arrows in the diagram, other irreversible steps drive the pathway in the direction of IMP synthesis in the normal cell. All of these reactions are thus annotated here only in the direction of IMP synthesis. Guanosine 5'-monophosphate (GMP) and adenosine 5'-monophosphate (AMP) are synthesized from IMP.
Evidence (PubMed): 1574589